# pldB-yigL

Organism: Escherichia coli K-12 MG1655
Source: RegulonDB 14.5
Location: 4009170-4011000, forward strand
Promoter sequences: the transcription start is the capital letter

Genes in order:
1. pldB (b3825): lysophospholipase L2
2. yigL (b3826): phosphosugar phosphatase YigL

Transcription units:
- pldB, yigL. Weak evidence.
